Fructose-bisphosphate aldolase A (fructose-bisphosphate aldolase (chloroplastic), FBA1, UniProt Q9SJU4)

Organism: Arabidopsis thaliana
EC: 4.1.2.13
Copies in the complex: 4

Function:
Fructose-bisphosphate aldolase catalyzes two reactions: the conversion of dihydroxyacetone phosphate into fructose 1,6-bisphosphate and the conversion of fructose 1,6-bisphosphate into fructose-6-phosphate. It requires magnesium ion as a cofactor. In Arabidopsis thaliana there exists two isozymes of this enzyme: one found in the cytosol (encoded by genes FBA4, FBA5, FBA6, FBA7, FBA8) and one found in the chloroplast (encoded by genes FBA1, FBA2, FBA3).

Reactions catalysed:
Fructose 1,6-bisphosphate => D-Glyceraldehyde 3-phosphate + Dihydroxyacetone phosphate